Cobicistat
Homo sapiens, Comparative Toxicogenomics Database, MeSH D000069547

Interactions in context:
- [[Rifampin results in increased activity of NR1I2 protein] which results in increased activity of CYP3A4 protein] which results in increased metabolism of and results in increased activity of and results in increased susceptibility to Cobicistat (PMID 33629115)
